Mapk3: innate immunity interactions
Curated in InnateDB. Organism: Mus musculus.

Complex of 3 interactors (physical association). anti tag coimmunoprecipitation, fibroblast, PMID 12932319
Complex of 5 interactors (physical association). anti bait coimmunoprecipitation, myenteric plexus, PMID 23994200
Complex of 6 interactors (physical association). anti tag coimmunoprecipitation, fibroblast, PMID 17174095
Complex of 6 interactors (physical association). anti tag coimmunoprecipitation, fibroblast, embryonic fibroblast cell line, PMID 15121859
Hsp90aa1 interacts with Mapk3 (physical association). anti bait coimmunoprecipitation, cerebral cortex, PMID 11748628
Phosphorylation of Cdkn1b by Mapk3 (phosphorylation; Cdkn1b as enzyme target, Mapk3 as enzyme). protein kinase assay, PMID 12856081
Phosphorylation of Stat3 by Mapk3 (phosphorylation; Mapk3 as enzyme, Stat3 as enzyme target). protein kinase assay, PMID 11150545; protein kinase assay, PMID 9343414
Phosphorylation of SOS1 by Mapk3 (phosphorylation; Mapk3 as enzyme, SOS1 as enzyme target). protein kinase assay, kidney, PMID 8621459
Phosphorylation of STAT1 by Mapk3 (phosphorylation; Mapk3 as enzyme, STAT1 as enzyme target). protein kinase assay, PMID 9343414
Tnfrsf1a physically interacts with Mapk3 (physical interaction). pull down, macrophage, bone marrow, PMID 10551865